Review article: therapeutic aspects of bile acid signalling in the gut‐liver axis
Review article: therapeutic aspects of bile acid signalling in the gut‐liver axis. Benedikt Simbrunner, et al. Aliment Pharmacol Ther. 2021 Nov;54(10):1243-1262. PMC9290708, F3

Bile acid gut‐liver axis signalling modulates the enterohepatic circulation, bile acid synthesis and glucose homeostasis. (i) Enterohepatic circulation of bile acids (BA) is contingent on four important transporters in the gut‐liver axis: ASBT, OST‐α/‐β, NTCP and BSEP. ASBT mediates BA uptake from the intestinal lumen (primarily ileum), whereas OST‐α/‐β releases BAs into the portal circulation. Ileal bile acid binding protein (IBABP) binds intracellular BAs and protects enterocytes from BA toxicity. NTCP facilitates BA uptake from sinusoidal blood into hepatocytes, and BSEP mediates BA secretion into bile canaliculi. Activation of FXR downregulates ASBT and NTCP and upregulates OST‐α/‐β, BSEP and IBABP (indicated in red and green color). (ii) Bile acid synthesis is regulated by the enterohepatic FXR‐FGF19 pathway, and the intrahepatic FXR‐SHP pathway. Activation of FXR in the intestines (primarily in the ileum) leads to release of FGF19 into the portal circulation, which represses BA synthesis (CYP7A1 gene) by binding to FGFR4/KLB (‘enterohepatic’ feedback signalling). Activation of FXR in hepatocytes induces expression of SHP, which acts as a transrepressor of genes for BA synthesis (“intrahepatic” feedback signalling). (iii) Activation of TGR5 on intestinal L‐cells induces release of GLP‐1, which induces insulin secretion and enhances glucose tolerance. Abbreviations: (ASBT) apical sodium dependent bile acid transporter; (BA) bile acids; (BSEP) bile salt export pump; (FXR) farnesoid X receptor; (FGF19) fibroblast growth factor 19; (FGFR4) FGF receptor 4; (GLP‐1) glucagon‐like peptide‐1; (IBABP) ileal bile acid binding protein; (KLB) beta‐klotho; (NTCP) sodium/taurocholate cotransporting polypeptide; (OST‐α/‐β) organic solute transporter alpha and beta; (SHP) small heterodimer partner; (TGR5) transmembrane G protein‐coupled receptor‐5

Text mining of the figure suggests these Homo sapiens genes: CYP7A1, FGFR4, KLB, FGF19
Text mining of the figure suggests these Mus musculus genes: Cyp7a1, Fgfr4, Klb, Lce1l, ba
